Pathway figure: NAD+-dependent metabolic and regulatory pathways influenced by nicotinamide in aging skeletal muscle
Paper: Nicotinamide and Pyridoxine in Muscle Aging: Nutritional Regulation of Redox, Inflammation, and Regeneration. Agnieszka Nowacka, et al. Antioxidants (Basel). 2025 Aug;14(8). PMC12383212, F4
Text mining of the figure suggests these Homo sapiens genes: NAMPT, CD38, SIRT1

Caption: NAD+-dependent metabolic and regulatory pathways influenced by nicotinamide in aging skeletal muscle. Nicotinamide supports redox balance, energy metabolism, and gene regulation through its role in NAD+ homeostasis. NAD+ fuels dehydrogenase activity in key metabolic pathways, supports antioxidant regeneration via NADPH, and regulates sirtuin- and PARP-mediated cellular processes. Age-related NAD+ decline, driven by increased CD38 and reduced NAMPT levels, impairs mitochondrial function, increases inflammation, and reduces muscle regeneration
